Category: Zinc fingers CCHC-type
Organism: Homo sapiens
Source: HGNC, mainclass

Members (26):
CNBP, LIN28A, LIN28B, RBM4, RBM4B, RTL3, RTL4, SF1, SREK1IP1, SRSF7, TUT4, TUT7, ZCCHC10, ZCCHC12, ZCCHC13, ZCCHC14, ZCCHC17, ZCCHC18, ZCCHC2, ZCCHC24, ZCCHC3, ZCCHC4, ZCCHC7, ZCCHC8, ZCCHC9, ZCRB1